Pathway: menaquinone biosynthesis
Organism: Rattus norvegicus (Rat)

Class: Quinol/quinone metabolism

Member: UbiA prenyltransferase domain-containing protein 1, gene Ubiad1, UniProt D3ZG27, EC 2.5.1.-, 2.5.1.39
  menadiol + (2E,6E,10E)-geranylgeranyl diphosphate => menaquinol-4 + diphosphate [RHEA:74083]
  all-trans-decaprenyl diphosphate + 4-hydroxybenzoate => 4-hydroxy-3-(all-trans-decaprenyl)benzoate + diphosphate [RHEA:44564]
  Location: Endoplasmic reticulum membrane; Multi-pass membrane protein. Golgi apparatus membrane; Multi-pass membrane protein. Mitochondrion membrane; Multi-pass membrane protein
  Function: Prenyltransferase that mediates the formation of menaquinone-4 (MK-4) and coenzyme Q10. MK-4 is a vitamin K2 isoform required for endothelial cell development. Mediates the conversion of phylloquinone (PK) into MK-4, probably by cleaving the side chain of phylloquinone (PK) to release 2-methyl-1,4-naphthoquinone (menadione; K3) and then prenylating it with geranylgeranyl pyrophosphate (GGPP) to form MK-4. Also plays a role in cardiovascular development independently of MK-4 biosynthesis, by acting as a coenzyme Q10 biosynthetic enzyme: coenzyme Q10, also named ubiquinone, plays an important antioxidant role in the cardiovascular system. Mediates biosynthesis of coenzyme Q10 in the Golgi membrane, leading to protect cardiovascular tissues from NOS3/eNOS-dependent oxidative stress.
  Evidence for the pathway: by similarity
